Reaction: UDP + 2,5-dihydroxybenzoic acid 5-O-beta-D-glucoside = UDP-alpha-D-glucose + 2,5-dihydroxybenzoate
Mass and charge balanced.
Compounds:
- UDP (MNXM1102128; chebi:58223), C9H11N2O12P2, charge -3, SMILES O=C1C=CN([C@@H]2O[C@H](COP(=O)([O-])OP(=O)([O-])[O-])[C@@H](O)[C@H]2O)C(=O)N1
- 2,5-dihydroxybenzoic acid 5-O-beta-D-glucoside (MNXM14143; chebi:136772), C13H16O9, charge 0, SMILES O=C(O)C1=C(O)C=CC(O[C@@H]2O[C@H](CO)[C@@H](O)[C@H](O)[C@H]2O)=C1
- UDP-alpha-D-glucose (MNXM1364019; chebi:58885), C15H22N2O17P2, charge -2, SMILES O=C1C=CN([C@@H]2O[C@H](COP(=O)([O-])OP(=O)([O-])O[C@H]3O[C@H](CO)[C@@H](O)[C@H](O)[C@H]3O)[C@@H](O)[C@H]2O)C(=O)N1
- 2,5-dihydroxybenzoate (MNXM850; chebi:58044), C7H5O4, charge -1, SMILES O=C([O-])C1=C(O)C=CC(O)=C1

The same reaction in each source database:
- MetaCyc: UDP-alpha-D-glucose + gentisate => 2,5-dihydroxybenzoate 5-O-beta-D-glucoside + UDP + H+
- ModelSEED: Gentisate + UDP-GLUCOSE = UDP + 2,5-dihydroxybenzoate 5-O-beta-D-glucoside
- ModelSEED: UDP-glucose + Gentisate = UDP + 2,5-dihydroxybenzoate 5-O-beta-D-glucoside

Names: RXN-11705.c; RXN-11705.c.metaexp.CPD-12575
EC numbers: 2.4.1; 2.4.1.-
Source identifiers: MetaCyc RXN-11705, ModelSEED rxn22062, ModelSEED rxn37091
MetaNetX MNXR143817
